Text mining of the figure suggests these Homo sapiens genes: MTOR, TSC2, TSC1, ULK1
Text mining of the figure suggests these Mus musculus genes: Mtor, Tsc2, Tsc1, Ulk1, Acc

Caption: Several intracellular pathogens manipulate the AMPK/mTOR pathway during infection through either directly targeting AMPK or mTOR or by targeting the upstream or downstream pathways. Depicted here are specific points of manipulation in the mTOR/AMPK pathway by human cytomegalovirus (HCMV), hepatitis C virus (HCV), Rift Valley fever virus (RVFV), simian virus 40 (SV40), Leishmania, and Francisella species. The table summarizes the resulting effects on the activities of mTOR and AMPK from infection by the specific pathogen.
Paper: Feeding Uninvited Guests: mTOR and AMPK Set the Table for Intracellular Pathogens. Jason Brunton, et al. PLoS Pathog. 2013 Oct;9(10):e1003552. PMC3789714, F1
Pathway figure: Feeding Uninvited Guests: mTOR and AMPK Set the Table for Intracellular Pathogens
